FAM230G (Homo sapiens): relations recorded in Comparative Toxicogenomics Database

FAM230G is affected by Aflatoxin B2 alpha [PMID 30157460].